MNXR179952: Bc36

Reaction: GTP = diphosphate + C00044_biomass
Not balanced or not checked.
Compounds:
- GTP (MNXM1103553; chebi:37565), C10H12N5O14P3, charge -4, SMILES NC1=NC2=C(N=CN2[C@@H]2O[C@H](COP(=O)([O-])OP(=O)([O-])OP(=O)([O-])[O-])[C@@H](O)[C@H]2O)C(=O)N1
- diphosphate (MNXM11; chebi:33019), HO7P2, charge -3, SMILES [H]OP(=O)([O-])OP(=O)([O-])[O-]
- C00044_biomass (MNXM496838; seedM:cpd29905)

The same reaction in each source database:
- ModelSEED rxn31637 (Bc36): GTP = PPi + C00044_biomass
